ATP + 3-(4-Hydroxyphenyl)pyruvate + Peptidyl-carrier protein <=> AMP + Diphosphate + 3-(4-Hydroxyphenyl)pyruvoyl-[pcp]
KEGG reaction R13506

Equation:
ATP + 3-(4-Hydroxyphenyl)pyruvate + Peptidyl-carrier protein <=> AMP + Diphosphate + 3-(4-Hydroxyphenyl)pyruvoyl-[pcp]

Compounds:
- ATP (C00002, C10H16N5O13P3)
- Diphosphate (C00013, H4P2O7)
- AMP (C00020, C10H14N5O7P)
- 3-(4-Hydroxyphenyl)pyruvate (C01179, C9H8O4)
- Peptidyl-carrier protein (C21097, HSR)
- 3-(4-Hydroxyphenyl)pyruvoyl-[pcp] (C23041)

Enzymes:
- atromentin synthase (EC 6.4.1.10)

Comment:
- the first step of the two-step reaction (see R13505, R13506+R13507)
